Selenocysteinyl-tRNA(Sec) biosynthesis in Methanoregula boonei (strain DSM 21154 / JCM 14090 / 6A8)

Class: Aminoacyl-tRNA biosynthesis

Sub-pathway: L-seryl-tRNA(Sec) from L-serine and tRNA(Sec)
Step 1 of 1: Serine--tRNA ligase, gene serS (Mboo_1433), UniProt A7I890, EC 6.1.1.11
  tRNA(Ser) + L-serine + ATP = L-seryl-tRNA(Ser) + AMP + diphosphate + H(+) [RHEA:12292]
  tRNA(Sec) + L-serine + ATP = L-seryl-tRNA(Sec) + AMP + diphosphate + H(+) [RHEA:42580]
  Location: Cytoplasm
  Function: Catalyzes the attachment of serine to tRNA(Ser). Is also able to aminoacylate tRNA(Sec) with serine, to form the misacylated tRNA L-seryl-tRNA(Sec), which will be further converted into selenocysteinyl-tRNA(Sec).
  Evidence for the pathway: by sequence model
